Curated chemical-gene interactions, Comparative Toxicogenomics Database
Organism: Gallus gallus

Effects on cell and tissue processes:
- [ochratoxin A affects lipid catabolic process] which results in increased abundance of the compound, in Bursa of Fabricius (PMID 34717913)
- [ochratoxin A affects lipid catabolic process] which results in increased abundance of the compound, in Spleen (PMID 34717913)
- [ochratoxin A affects lipid catabolic process] which results in increased abundance of the compound, in Thymus Gland (PMID 34717913)
- Quercetin inhibits the reaction [[ochratoxin A affects lipid catabolic process] which results in increased abundance of the compound], in Bursa of Fabricius (PMID 34717913)
- Quercetin inhibits the reaction [[ochratoxin A affects lipid catabolic process] which results in increased abundance of the compound], in Spleen (PMID 34717913)
- Quercetin inhibits the reaction [[ochratoxin A affects lipid catabolic process] which results in increased abundance of the compound], in Thymus Gland (PMID 34717913)

Compound: Thiobarbituric Acid Reactive Substances (MeSH D017392)
